# Cefalotin
KEGG drug group DG00549
Also called: Cephalothin

Class:
  Antibacterial
  DG01710  beta-Lactam antibiotic
  DG01714  Cephalosporin skeleton group
  DG01488  Cephem
  DG01774  First-generation cephalosporin

Members:
  D07635  Cefalotin (BAN)
  D00907  Cephalothin sodium (USP); Cefalotin sodium (JP19)  <JP>

Comment:
  ATC code: J01DB03
